MNXR105641: Y+LAT2 Utilized transport

Reaction: Na(+) (MNXM27) [side 1] + L-glutamine (MNXM37) [side 1] + L-tryptophan (MNXM741553) [side 2] = Na(+) (MNXM27) [side 2] + L-glutamine (MNXM37) [side 2] + L-tryptophan (MNXM741553) [side 1]
Mass and charge balanced. Transport between compartments.
Compounds:
- Na(+) (MNXM27; chebi:29101), Na, charge 1, SMILES [Na+]
- L-glutamine (MNXM37; chebi:58359), C5H10N2O3, charge 0, SMILES NC(=O)CC[C@H]([NH3+])C(=O)[O-]
- L-tryptophan (MNXM741553; chebi:57912), C11H12N2O2, charge 0, SMILES [NH3+][C@@H](CC1=CNC2=C1C=CC=C2)C(=O)[O-]

The same reaction in each source database:
- BiGG r1706 (Y+LAT2 Utilized transport): L-Glutamine [cytosol] + Sodium [cytosol] + L-Tryptophan [extracellular] = L-Tryptophan [cytosol] + L-Glutamine [extracellular] + Sodium [extracellular]
- VMH r1706: Sodium [extracellular] + L-glutamine [extracellular] + L-tryptophan [cytosol] => Sodium [cytosol] + L-glutamine [cytosol] + L-tryptophan [extracellular]
